Sema3f: innate immunity interactions
Curated in InnateDB. Organism: Mus musculus.

- Vdr interacts with Sema3f (physical association; Sema3f dna). chromatin immunoprecipitation assay, osteoblast, bone, PMID 28189595